Organism: Homo sapiens

Regulation collected from pathway and interaction resources:
HINFP (Histone H4 transcription factor) represses transcription of [this gene product] [ExTRI, TRRUST, DoRothEA confidence D; PMID 11553631, 14752047]
AR (Androgen receptor) regulates transcription of [this gene product] [HTRIdb; PMID 20610535]
DNMT1 (DNA (cytosine-5)-methyltransferase 1) represses transcription of [this gene product] [SIGNOR, TRRUST, DoRothEA confidence D; PMID 15618232]
FOXP3 (Forkhead box protein P3) regulates transcription of [this gene product] [HTRIdb; PMID 20554955]
hsa-miR-221* targets the mRNA of [this gene product] [miRTarBase; PMID 23770133]
hsa-miR-224-5p targets the mRNA of [this gene product] [miRTarBase; PMID 23770133]
hsa-miR-302a-3p targets the mRNA of [this gene product] [miRTarBase; PMID 23255147]
hsa-miR-373-3p targets the mRNA of [this gene product] [miRTarBase; PMID 21086164]
Binding partners, no direction known: DHX9 [HPRD, Lit-BM-17; PMID 12665568]; GATAD2A [HINT, HPRD, HuRI, IntAct, SPIKE; PMID 12183469, 16415179, 21490301, 25753662, 33961781, 32296183, 32814053, 17145710]; GATAD2B [HINT, HPRD; PMID 11756549, 12183469, 33961781, 16415179]; HDAC1 [HINT, HPRD; PMID 10444591, 21258344, 23752268, 26496610, 27593931, 33264408, 33961781, 35271311, 10471499]; HDAC2 [HINT, HPRD; PMID 10444591, 21258344, 23752268, 25753662, 35271311, 10471499]; HINFP [HPRD, Lit-BM-17, SPIKE; PMID 11553631]; [this gene product] [HINT, HPRD, Lit-BM-17; PMID 10947852, 15701600, 29567833, 12183469]; MBD3 [HINT, HPRD, InnateDB, Lit-BM-17; PMID 10444591, 10947852, 15456747, 15701600, 11297506]; MBD3L1 [HPRD, Lit-BM-17; PMID 15456747]; MBD3L2 [InnateDB, Lit-BM-17; PMID 15701600]; RBBP4 [HINT, HPRD; PMID 25753662, 33961781, 10471499]; SIN3A [HPRD, Lit-BM-17; PMID 10950960]

Intercellular roles and location: intracellular

Target: MBD2
Identifier: Q9UBB5
Protein name: Methyl-CpG-binding domain protein 2